Pathway figure: Interstrand crosslink (ICL) repair during replication
Paper: Mechanisms of damage tolerance and repair during DNA replication. Mohamed Elsaid Ashour, et al. Nucleic Acids Res. 2021 Apr 6;49(6):3033-3047. PMC8034635, F4
Candidate Homo sapiens genes, from OCR of the figure and alias matching: TRAIP, NEIL3, FUS, NR1H2, HR

Caption: Interstrand crosslink (ICL) repair during replication. (A) The mechanism of ICLs repair depends on the type of ICL. While the Fanconi anemia (FA) pathway is the general mechanism to repair most forms of ICLs during replication, other repair mechanisms have evolved to repair specific types of ICLs. All ICL repair mechanisms require the conversion of replication forks. The E3 ligase, TRAIP, functions to regulate different repair pathways by controlling CMG ubiquitination. (B) Extensive ubiquitination of CMG by TRAIP lead to the CMG unloading, which is an essential step to activate the FA pathway. FA pathway regulates the incision of ICLs by nucleases, then activates translesion synthesis (TLS) to bypass the adduct, which is subsequently removed by nucleotide excision repair. The double strand break (DSB) at one strand is repaired by homologous recombination (HR), using the other strand as the template. (C) In the case of abasic (AP)-ICL and psoralen-ICL, TRAIP adds short ubiquitin chains on CMG that channels the damage to NEIL3, which incises the ICL without inducing a DSB. TLS bypasses the adduct and the AP site. (D) In case of acetaldehyde-ICL (AA-ICL), another mechanism has been recently identified that acts to bypass this lesion. The role of TRAIP or specific enzymes that incise this type of ICL is unknown. This repair pathway does not induce DSB or an AP site intermediate. All ICL repair converges through TLS bypass of the adduct to complete the repair in an error-prone manner.
